# BMP2 (bone morphogenetic protein 2)

Organism: Homo sapiens
Source: CollecTRI2
Regulator class: other regulator or complex
Content: signed links from curated resources and from text mining of abstracts (ExTRI2); counts in brackets are statements of an increase or a decrease

Activated targets (15):
- APOE (apolipoprotein E): GOA
- BGLAP (bone gamma-carboxyglutamate protein): GOA; PMID 27860183
- GATA4 (GATA binding protein 4): GOA
- HAMP (hepcidin antimicrobial peptide): GOA; PMID 18326817
- ID1 (inhibitor of DNA binding 1): GOA
- ID2 (inhibitor of DNA binding 2): GOA; PMID 22450430
- LEF1 (lymphoid enhancer binding factor 1): Pavlidis2021; PMID 19650108
- MSX2 (msh homeobox 2): GOA; PMID 23399447
- NOTCH1 (notch receptor 1): GOA
- OMD (osteomodulin): SIGNOR (2 up, 0 down); PMID 16970923
- RUNX2 (RUNX family transcription factor 2): GOA, Pavlidis2021 (2 up, 0 down); PMID 16115867
- SP7 (Sp7 transcription factor): GOA; PMID 23399447
- TBX2 (T-box transcription factor 2): GOA
- TMEM119 (transmembrane protein 119): GOA; PMID 22579779
- WWTR1 (WW domain containing transcription regulator 1): GOA; PMID 23399447

Repressed targets (5):
- CEBPA (CCAAT enhancer binding protein alpha): GOA
- LPL (lipoprotein lipase): GOA
- SHH (sonic hedgehog signaling molecule): SIGNOR (0 up, 3 down); PMID 19855020
- PPARG (peroxisome proliferator activated receptor gamma): GOA
- FABP4 (fatty acid binding protein 4): GOA
